Organism: Pseudomonas aeruginosa PAO1
Source: PAMDB

Reactions of these enzymes among the pathway's metabolites:
1. D-Glyceraldehyde 3-phosphate + Pyruvic acid + Hydrogen ion => 1-Deoxy-D-xylulose 5-phosphate + Carbon dioxide; enzyme: 1-deoxy-D-xylulose-5-phosphate synthase (dxs)
2. 1-Deoxy-D-xylulose 5-phosphate + 2-Amino-3-phosphonopropionic acid => Pyridoxine 5'-phosphate + Phosphate + Hydrogen ion + 2 Water; enzyme: Pyridoxine 5'-phosphate synthase (pdxJ)

Proteins:
1-deoxy-D-xylulose-5-phosphate synthase (dxs, PA4044); Erythronate-4-phosphate dehydrogenase (pdxB, PA1375); Phosphoserine aminotransferase (serC, PA3167); Pyridoxamine kinase (pdxY, PA5516); Pyridoxine 5'-phosphate synthase (pdxJ, PA0773); Pyridoxine/pyridoxamine 5'-phosphate oxidase (pdxH, PA1049)

Metabolites:
Pyridoxine 5'-phosphate; D-Erythrose 4-phosphate; Adenosine diphosphate; Oxygen; Phosphate; Pyridoxamine; NADH; Pyridoxal 5'-phosphate; Pyridoxal; Pyridoxamine 5'-phosphate; Carbon dioxide; Oxoglutaric acid; Water; Pyridoxine; Pyruvic acid; Hydrogen peroxide; Ammonium; 2-Amino-3-phosphonopropionic acid; 2-Oxo-3-hydroxy-4-phosphobutanoic acid; O-Phospho-4-hydroxy-L-threonine; Hydrogen Ion; Adenosine triphosphate; NAD; D-Glyceraldehyde 3-phosphate; 1-Deoxy-D-xylulose 5-phosphate; L-Glutamic acid

Pathway: Vitamin B6 1430936196